Kinetic measurements of one enzymatic reaction
Armoracia rusticana: peroxidase (EC 1.11.1.7), PRXC1C (P15233), PRXC1B (P15232). Source: Kinetic characterization of phenol and aniline derivates as substrates of peroxidase (PMID 15493874).
  forward direction; pH 7; concentration(unknown compound) 1e-10 to 1e-09 M, rate const. 1.7e+07 ± 1.4e+06 M^-1 s^-1, Km(2-Chloro-4-methoxyphenol) 0.0004 ± 0.0001 M, rate const. 1.3e+04 ± 9000 s^-1, kcat 1900 ± 150 s^-1, Km(H2O2) 0.00011 ± 1.3e-05 M, rate const. 2170 ± 121 s^-1, rate const. 5.4e+06 ± 4e+05 M^-1 s^-1

Reaction: H2O2 + 2-Chloro-4-methoxyphenol <-> 2 H2O + Oxidized donor (SABIO-RK)